DMBT1: innate immunity interactions
Curated in InnateDB. Organism: Homo sapiens.

SFTPD directly interacts with DMBT1 (direct interaction). solid phase assay, PMID 9153228